2-hexenal
Mus musculus, Comparative Toxicogenomics Database, MeSH C051750

Interactions in context:
- ALDH1A1 protein results in increased metabolism of 2-hexenal (PMID 21256123)
- ALDH3A1 protein results in increased metabolism of 2-hexenal (PMID 21256123)
